A human disease entry

Genes
CHRNA3 (cholinergic receptor nicotinic alpha 3 subunit)

Pathways
Cholinergic synapse (hsa04725)
Neuroactive ligand signaling (hsa04082)

Networks
Neuroactive ligand signaling (nt06544)

The disease described above: Autonomic bladder dysfunction with impaired pupillary reflex and secondary CAKUT
KEGG disease H02796
Category: Congenital malformation

Autonomic bladder dysfunction with impaired pupillary reflex and secondary CAKUT (BAIPRCK) is an autosomal recessive disease characterized by congenital anomalies of the kidney and urinary tract (CAKUT) and additional extra-renal dysautonomic features. It has been reported that mutations in CHRNA3 cause this disease. CHRNA3 encodes the subunit of the nicotinic acetylcholine receptor. Nicotinic acetylcholine receptors are pentameric ligand-gated ion channels that are widely expressed in the nervous system and in certain non-neuronal tissues, such as the bladder urothelium.

Classification
Human diseases in ICD-11 classification > 20 Developmental anomalies > Structural developmental anomalies primarily affecting one body system > Structural developmental anomalies of the urinary system > LB3Y  Other specified structural developmental anomalies of the urinary system
Pathway-based classification of diseases > Cellular process > nt06544  Neuroactive ligand signaling

Cross-references
ICD-11: LB3Y
OMIM: 191800

References
Mann N et al. CAKUT and Autonomic Dysfunction Caused by Acetylcholine Receptor Mutations. Am J Hum Genet 105:1286-1293 (2019) doi:10.1016/j.ajhg.2019.10.004
